MNXR170085: reaction in the MetaNetX namespace

Reaction: reduced [NADPH--hemoprotein reductase] + (9S,10R)-epoxy-octadecanoate + O2 = oxidized [NADPH--hemoprotein reductase] + 18-hydroxy-(9S,10R)-epoxy-octadecanoate + H2O
Not balanced or not checked.

The same reaction in each source database:
- Rhea 53552: (9S,10R)-epoxy-octadecanoate + reduced [NADPH--hemoprotein reductase] + O2 = 18-hydroxy-(9S,10R)-epoxy-octadecanoate + oxidized [NADPH--hemoprotein reductase] + H2O + H(+)
